MetaCyc pathway: superpathway of L-methionine salvage and degradation

20 reactions in ModelSEED biochemistry, ordered through shared intermediates.

1. rxn00141 | S-Adenosyl-L-homocysteine hydrolase | H2O + S-Adenosyl-homocysteine <=> Homocysteine + Adenosine | EC 3.3.1.1; dG'0 8.3 +/- 0.0 kcal/mol (openTECR)
2. rxn00693 | 5-Methyltetrahydrofolate:L-homocysteine S-methyltransferase | Homocysteine + 5-Methyltetrahydrofolate => L-Methionine + Tetrahydrofolate | EC 2.1.1.13
3. rxn00126 | ATP:L-methionine S-adenosyltransferase | H2O + ATP + L-Methionine => Phosphate + PPi + S-Adenosyl-L-methionine | EC 2.5.1.6
4. rxn12777 | 2-Oxobutanoate dehydrogenase | NAD + CoA + 2-Oxobutyrate <=> NADH + CO2 + Propionyl-CoA | EC 1.2.1.M8
5. rxn01355 | Propanoyl-CoA:carbon-dioxide ligase (ADP-forming) | ATP + Propionyl-CoA + H2CO3 <=> ADP + Phosphate + H+ + D-methylmalonyl-CoA | EC 6.4.1.3; dG'0 1.0 +/- 2.8 kcal/mol (openTECR)
6. rxn01996 | Methylmalonyl-CoA epimerase | L-methylmalonyl-CoA <=> D-methylmalonyl-CoA | EC 5.1.99.1; dG'0 -0.0 +/- 0.0 kcal/mol (openTECR)
7. rxn24326 | RXN-7605.c | S-Adenosyl-L-methionine + Demethylated-methyl-acceptors <=> S-Adenosyl-homocysteine + Methylated-methyl-acceptors | EC 2.1.1.-
8. rxn43798 | unnamed reaction | NH3 + 2-Oxobutyrate => H2O + 2-iminobutanoate | EC 3.5.99.10
9. rxn47473 | unnamed reaction | (nothing) => L-methylmalonyl-CoA
10. rxn00602 | (R)-Methylmalonyl-CoA CoA-carbonylmutase | L-methylmalonyl-CoA <=> Succinyl-CoA | EC 5.4.99.2; dG'0 -1.8 +/- 0.1 kcal/mol (openTECR)
11. rxn00383 | Sulfite:oxygen oxidoreductase | H2O + O2 + Sulfite => H2O2 + Sulfate + H+ | EC 1.8.3.1
12. rxn00645 | L-Cysteine:oxygen oxidoreductase | O2 + L-Cysteine => H+ + 3-Sulfinoalanine | EC 1.13.11.20
13. rxn01906 | 3-sulfino-L-alanine:2-oxoglutarate aminotransferase | 2-Oxoglutarate + 3-Sulfinoalanine <=> L-Glutamate + 3-Sulfinopyruvate | EC 2.6.1.1; dG'0 -2.0 +/- 0.5 kcal/mol (eQuilibrator)
14. rxn15497 | R04861 | H2O + 3-Sulfinopyruvate => Pyruvate + Sulfite
15. rxn02028 | Trimethylaminoacetate:L-homosysteine S-methyltransferase | Homocysteine + BET => L-Methionine + Dimethylglycine | EC 2.1.1.5
16. rxn08703 | S-methylmethionine homocysteine transmethylase | Homocysteine + S-Methyl-L-methionine <=> 2 L-Methionine + H+ | EC 2.1.1.10
17. rxn15167 | L-serine hydro-lyase (adding homocysteine; L-cystathionine-forming) | L-Serine + Homocysteine <=> H2O + L-Cystathionine | EC 4.2.1.22; dG'0 -6.2 +/- 0.7 kcal/mol (eQuilibrator)
18. rxn39917 | L-cystathionine cysteine-lyase | L-Cystathionine <=> L-Cysteine + 2-Aminobut-2-enoate
19. rxn47659 | unnamed reaction | 2-Aminobut-2-enoate => 2-iminobutanoate
20. rxn45139 | unnamed reaction | Homocysteine + 5-METHYL-THF-GLU-N <=> L-Methionine + THF-GLU-N | EC 2.1.1.13

Classes: L-methionine Degradation; Proteinogenic Amino Acid Degradation; Amino Acid Degradation; Degradation/Utilization/Assimilation

Contains: 2-oxobutanoate degradation I; L-cysteine biosynthesis III (from L-homocysteine); L-cysteine degradation I; L-methionine degradation I (to L-homocysteine); L-methionine salvage from L-homocysteine; propanoyl CoA degradation I; S-adenosyl-L-methionine biosynthesis; sulfite oxidation IV; superpathway of L-cysteine biosynthesis (mammalian)